phosphoglycolate phosphatase
Rhea reaction RHEA:14369

Enzyme classification: EC 3.1.3.18, phosphoglycolate phosphatase
Equation: 2-phosphoglycolate + H2O = glycolate + phosphate
Left side:
- 2-phosphoglycolate [2-phosphonatoglycolate(3−)]: CHEBI:58033; formula C2H2O6P, charge -3; SMILES O=C([O-])COP(=O)([O-])[O-]
- H2O [water]: CHEBI:15377; formula H2O, charge 0; SMILES O
Right side:
- glycolate: CHEBI:29805; formula C2H3O3, charge -1; SMILES O=C([O-])CO
- phosphate [hydrogenphosphate]: CHEBI:43474; formula HO4P, charge -2; SMILES O=P([O-])([O-])O
Reaction SMILES (left to right): O=C([O-])COP(=O)([O-])[O-].[H]O[H]>>O=C([O-])CO.O=P([O-])([O-])O
Status: approved, chemically balanced.
Gene Ontology function: GO:0008967 phosphoglycolate phosphatase activity
Cross-references: EcoCyc GPH-RXN; MetaCyc GPH-RXN; KEGG R01334

Enzymes curated in Swiss-Prot (107 proteins, 103 organisms):
- Arabidopsis thaliana (Mouse-ear cress): PGLP1A, Phosphoglycolate phosphatase 1A, chloroplastic (P0DKC3; experimental; PMID:17478634); PGLP1B, Phosphoglycolate phosphatase 1B, chloroplastic (P0DKC4); PGLP2, Phosphoglycolate phosphatase 2 (Q8GWU0; experimental; PMID:17478634)
- Escherichia coli (strain K12): gph, Phosphoglycolate phosphatase (P32662; experimental; PMID:10572959)
- Mus musculus (Mouse): Pgp, Phosphoglycolate phosphatase (Q8CHP8; experimental; PMID:27179418, PMID:27294321, PMID:27731369)
- Plasmodium berghei (strain Anka): PGP, Phosphoglycolate phosphatase (A0A509AU59; experimental; PMID:30700551)
- Pyrococcus horikoshii (strain ATCC 700860 / DSM 12428 / JCM 9974 / NBRC 100139 / OT-3): PH1421, Phosphoglycolate phosphatase (O50129; experimental; PMID:18931414)
- Saccharomyces cerevisiae (strain ATCC 204508 / S288c) (Baker's yeast): PHO13, Phosphoglycolate phosphatase (P19881; experimental; PMID:27294321)
- Aeropyrum pernix (strain ATCC 700893 / DSM 11879 / JCM 9820 / NBRC 100138 / K1): APE_0766, Phosphoglycolate phosphatase (Q9YE03; by sequence model)
- Agrobacterium fabrum (strain C58 / ATCC 33970) (Agrobacterium tumefaciens (strain C58)): gph, Phosphoglycolate phosphatase (Q8UEY9; by sequence model)
- Aliivibrio fischeri (strain ATCC 700601 / ES114) (Vibrio fischeri): VF_2287, Phosphoglycolate phosphatase (Q5E2G4; by sequence model)
- Aquifex aeolicus (strain VF5): gph, Phosphoglycolate phosphatase (O67359)
- Archaeoglobus fulgidus (strain ATCC 49558 / DSM 4304 / JCM 9628 / NBRC 100126 / VC-16): AF_0444, Phosphoglycolate phosphatase (O29805; by sequence model)
- Bos taurus (Bovine): PGP, Phosphoglycolate phosphatase (Q2T9S4; by similarity)
- Caulobacter vibrioides (strain ATCC 19089 / CIP 103742 / CB 15) (Caulobacter crescentus): gph, Phosphoglycolate phosphatase (Q9A5Z2; by sequence model)
- Cereibacter sphaeroides (Rhodobacter sphaeroides): cbbZ, Phosphoglycolate phosphatase (P95650; by sequence model)
- Cereibacter sphaeroides (strain ATCC 17023 / DSM 158 / JCM 6121 / CCUG 31486 / LMG 2827 / NBRC 12203 / NCIMB 8253 / ATH 2.4.1.) (Rhodobacter sphaeroides): cbbZ, Phosphoglycolate phosphatase (Q3IYC6; by sequence model)
- Cereibacter sphaeroides (strain ATCC 17025 / ATH 2.4.3) (Rhodobacter sphaeroides): cbbZ, Phosphoglycolate phosphatase (A4WW31; by sequence model)
- Cereibacter sphaeroides (strain ATCC 17029 / ATH 2.4.9) (Rhodobacter sphaeroides): cbbZ, Phosphoglycolate phosphatase (A3PNX3; by sequence model)
- Cereibacter sphaeroides (strain KD131 / KCTC 12085) (Rhodobacter sphaeroides): cbbZ, Phosphoglycolate phosphatase (B9KQ02; by sequence model)
- Chromobacterium violaceum (strain ATCC 12472 / DSM 30191 / JCM 1249 / CCUG 213 / NBRC 12614 / NCIMB 9131 / NCTC 9757 / MK): CV_2180, Phosphoglycolate phosphatase (Q7NW10; by sequence model)
- Colwellia psychrerythraea (strain 34H / ATCC BAA-681) (Vibrio psychroerythus): CPS_0261, Phosphoglycolate phosphatase (Q48A85; by sequence model)
- Cupriavidus necator (strain ATCC 17699 / DSM 428 / KCTC 22496 / NCIMB 10442 / H16 / Stanier 337) (Ralstonia eutropha): cbbZC, Phosphoglycolate phosphatase, chromosomal (P40852); cbbZP, Phosphoglycolate phosphatase, plasmid (P40853)
- Escherichia coli O157:H7: gph, Phosphoglycolate phosphatase (P58422; by sequence model)
- Escherichia coli O6:H1 (strain CFT073 / ATCC 700928 / UPEC): c4155, Phosphoglycolate phosphatase (Q8FCW0; by sequence model)
- Gallus gallus (Chicken): PGP, Phosphoglycolate phosphatase (Q5F4B1; by similarity)
- Haemophilus influenzae (strain 86-028NP): NTHI0697, Phosphoglycolate phosphatase (Q4QMY0; by sequence model)
- Haemophilus influenzae (strain ATCC 51907 / DSM 11121 / KW20 / Rd): gph, Phosphoglycolate phosphatase (P44755; by sequence model)
- Haloarcula marismortui (strain ATCC 43049 / DSM 3752 / JCM 8966 / VKM B-1809) (Halobacterium marismortui): rrnAC1620, Phosphoglycolate phosphatase (Q5V1R7; by sequence model)
- Halobacterium salinarum (strain ATCC 29341 / DSM 671 / R1): OE_2060R, Phosphoglycolate phosphatase (B0R403; by sequence model)
- Halobacterium salinarum (strain ATCC 700922 / JCM 11081 / NRC-1) (Halobacterium halobium): VNG_0718C, Phosphoglycolate phosphatase (Q9HRF9; by sequence model)
- Halorubrum lacusprofundi (strain ATCC 49239 / DSM 5036 / JCM 8891 / ACAM 34): Hlac_1119, Phosphoglycolate phosphatase (B9LMX5; by sequence model)
- Homo sapiens (Human): PGP, Phosphoglycolate phosphatase (A6NDG6; by similarity)
- Klebsiella aerogenes (Enterobacter aerogenes): gph, Phosphoglycolate phosphatase (Q9EYY5; by sequence model)
- Mannheimia succiniciproducens (strain KCTC 0769BP / MBEL55E): MS2331, Phosphoglycolate phosphatase (Q65Q22; by sequence model)
- Mesorhizobium japonicum (strain LMG 29417 / CECT 9101 / MAFF 303099) (Mesorhizobium loti (strain MAFF 303099)): gph, Phosphoglycolate phosphatase (Q98ML8; by sequence model)
- Metallosphaera sedula (strain ATCC 51363 / DSM 5348 / JCM 9185 / NBRC 15509 / TH2): Msed_2130, Phosphoglycolate phosphatase (A4YIL7; by sequence model)
- Methanobrevibacter smithii (strain ATCC 35061 / DSM 861 / OCM 144 / PS): Msm_0946, Phosphoglycolate phosphatase (A5ULS3; by sequence model)
- Methanococcoides burtonii (strain DSM 6242 / NBRC 107633 / OCM 468 / ACE-M): Mbur_2034, Phosphoglycolate phosphatase (Q12UG6; by sequence model)
- Methanoculleus marisnigri (strain ATCC 35101 / DSM 1498 / JR1): Memar_1919, Phosphoglycolate phosphatase (A3CWU5; by sequence model)
- Methanopyrus kandleri (strain AV19 / DSM 6324 / JCM 9639 / NBRC 100938): MK0203, Phosphoglycolate phosphatase (Q8TYT9; by sequence model)
- Methanosarcina acetivorans (strain ATCC 35395 / DSM 2834 / JCM 12185 / C2A): MA_3544, Phosphoglycolate phosphatase (Q8TK72; by sequence model)
- Methanosarcina mazei (strain ATCC BAA-159 / DSM 3647 / Goe1 / Go1 / JCM 11833 / OCM 88) (Methanosarcina frisia): MM_0456, Phosphoglycolate phosphatase (Q8PZN6; by sequence model)
- Methanospirillum hungatei JF-1 (strain ATCC 27890 / DSM 864 / NBRC 100397 / JF-1): Mhun_2939, Phosphoglycolate phosphatase (Q2FU45; by sequence model)
- Methanothermobacter thermautotrophicus (strain ATCC 29096 / DSM 1053 / JCM 10044 / NBRC 100330 / Delta H) (Methanobacterium thermoautotrophicum): MTH_1071, Phosphoglycolate phosphatase (O27143; by sequence model)
- Methanothrix thermoacetophila (strain DSM 6194 / JCM 14653 / NBRC 101360 / PT) (Methanosaeta thermophila): Mthe_0884, Phosphoglycolate phosphatase (A0B7J8; by sequence model)
- Natronomonas pharaonis (strain ATCC 35678 / DSM 2160 / CIP 103997 / JCM 8858 / NBRC 14720 / NCIMB 2260 / Gabara) (Halobacterium pharaonis): NP_1738A, Phosphoglycolate phosphatase (Q3ISC7; by sequence model)
- Neisseria gonorrhoeae (strain ATCC 700825 / FA 1090): NGO_1052, Phosphoglycolate phosphatase (Q5F7W4; by sequence model)
- Neisseria meningitidis serogroup A / serotype 4A (strain DSM 15465 / Z2491): gph, Phosphoglycolate phosphatase (Q9JTP5; by sequence model)
- Nitrosococcus oceani (strain ATCC 19707 / BCRC 17464 / JCM 30415 / NCIMB 11848 / C-107): Noc_2493, Phosphoglycolate phosphatase (Q3J8A0; by sequence model)
- Nitrosopumilus maritimus (strain SCM1): Nmar_0685, Phosphoglycolate phosphatase (A9A492; by sequence model)
- Nitrosospira multiformis (strain ATCC 25196 / NCIMB 11849 / C 71): Nmul_A2370, Phosphoglycolate phosphatase (Q2Y6G2; by sequence model)
- Pasteurella multocida (strain Pm70): gph, Phosphoglycolate phosphatase (Q9CKJ5; by sequence model)
- Pectobacterium atrosepticum (strain SCRI 1043 / ATCC BAA-672) (Erwinia carotovora subsp. atroseptica): ECA4088, Phosphoglycolate phosphatase (Q6CZR3; by sequence model)
- Photobacterium profundum (strain SS9): PBPRA0285, Phosphoglycolate phosphatase (Q6LVF1; by sequence model)
- Photorhabdus laumondii subsp. laumondii (strain DSM 15139 / CIP 105565 / TT01) (Photorhabdus luminescens subsp. laumondii): plu0085, Phosphoglycolate phosphatase (Q7NA60; by sequence model)
- Picrophilus torridus (strain ATCC 700027 / DSM 9790 / JCM 10055 / NBRC 100828 / KAW 2/3): PTO1425, Phosphoglycolate phosphatase (Q6KZ42; by sequence model)
- Plasmodium falciparum (isolate 3D7): PGP, Phosphoglycolate phosphatase (Q8IBV0; by similarity)
- Pseudomonas aeruginosa (strain ATCC 15692 / DSM 22644 / CIP 104116 / JCM 14847 / LMG 12228 / 1C / PRS 101 / PAO1): gph1, Phosphoglycolate phosphatase 1 (Q9S586; by sequence model)
- Pseudomonas fluorescens (strain ATCC BAA-477 / NRRL B-23932 / Pf-5): PFL_5630, Phosphoglycolate phosphatase (Q4K4Z4; by sequence model)
- Pseudomonas fluorescens (strain Pf0-1): Pfl01_5119, Phosphoglycolate phosphatase (Q3K5U8; by sequence model)
- Pseudomonas putida (Arthrobacter siderocapsulatus): gph, Probable phosphoglycolate phosphatase (P42509)
- Pseudomonas putida (strain ATCC 47054 / DSM 6125 / CFBP 8728 / NCIMB 11950 / KT2440): PP_0416, Phosphoglycolate phosphatase (Q88QS2; by sequence model)
- Pseudomonas savastanoi (Pseudomonas syringae pv. savastanoi): gph, Probable phosphoglycolate phosphatase (P42510)
- Pseudomonas savastanoi pv. phaseolicola (strain 1448A / Race 6) (Pseudomonas syringae pv. phaseolicola (strain 1448A / Race 6)): PSPPH_0648, Phosphoglycolate phosphatase (Q48NS2; by sequence model)
- Pseudomonas syringae pv. syringae (strain B728a): Psyr_4610, Phosphoglycolate phosphatase (Q4ZMI2; by sequence model)
- Pseudomonas syringae pv. tomato (strain ATCC BAA-871 / DC3000): PSPTO_0567, Phosphoglycolate phosphatase (Q88A30; by sequence model)
- Psychrobacter arcticus (strain DSM 17307 / VKM B-2377 / 273-4): Psyc_2124, Phosphoglycolate phosphatase (Q4FPT7; by sequence model)
- Pyrobaculum aerophilum (strain ATCC 51768 / DSM 7523 / JCM 9630 / CIP 104966 / NBRC 100827 / IM2): PAE3495, Phosphoglycolate phosphatase (Q8ZT04; by sequence model)
- Pyrobaculum islandicum (strain DSM 4184 / JCM 9189 / GEO3): Pisl_0788, Phosphoglycolate phosphatase (A1RSN2; by sequence model)
- Pyrobaculum neutrophilum (strain DSM 2338 / JCM 9278 / NBRC 100436 / V24Sta) (Thermoproteus neutrophilus): Tneu_0866, Phosphoglycolate phosphatase (B1YDE0; by sequence model)
- Pyrococcus abyssi (strain GE5 / Orsay): PYRAB07350, Phosphoglycolate phosphatase (Q9V0Q4; by sequence model)
- Pyrococcus furiosus (strain ATCC 43587 / DSM 3638 / JCM 8422 / Vc1): PF1419, Phosphoglycolate phosphatase (Q8U111; by sequence model)
- Rattus norvegicus (Rat): Pgp, Phosphoglycolate phosphatase (D3ZDK7; by similarity)
- Rhodobacter capsulatus (Rhodopseudomonas capsulata): cbbZ, Phosphoglycolate phosphatase (O33512)
- Rhodospirillum rubrum (strain ATCC 11170 / ATH 1.1.1 / DSM 467 / LMG 4362 / NCIMB 8255 / S1): cbbZ, Phosphoglycolate phosphatase (Q2RPW9; by sequence model)
- Saccharolobus solfataricus (strain ATCC 35092 / DSM 1617 / JCM 11322 / P2) (Sulfolobus solfataricus): SSO2157, Phosphoglycolate phosphatase 2 (P95931); SSO0094, Phosphoglycolate phosphatase 1 (P95967)
- Salmonella choleraesuis (strain SC-B67): SCH_3414, Phosphoglycolate phosphatase (Q57IZ2; by sequence model)
- Salmonella paratyphi A (strain ATCC 9150 / SARB42): SPA3347, Phosphoglycolate phosphatase (Q5PLX6; by sequence model)
- Salmonella typhi: gph, Phosphoglycolate phosphatase (Q8Z202; by sequence model)
- Salmonella typhimurium (strain LT2 / SGSC1412 / ATCC 700720): gph, Phosphoglycolate phosphatase (Q8ZLK5; by sequence model)
- Schizosaccharomyces pombe (strain 972 / ATCC 24843) (Fission yeast): pho2, Phosphoglycolate phosphatase (Q00472; by similarity)
- Shigella boydii serotype 4 (strain Sb227): SBO_3372, Phosphoglycolate phosphatase (Q31VP9; by sequence model)
- Shigella dysenteriae serotype 1 (strain Sd197): SDY_3694, Phosphoglycolate phosphatase (Q32AJ7; by sequence model)
- Shigella flexneri: SF3403, Phosphoglycolate phosphatase (Q83PX1; by sequence model)
- Shigella sonnei (strain Ss046): SSON_3516, Phosphoglycolate phosphatase (Q3YWN8; by sequence model)
- Staphylothermus marinus (strain ATCC 43588 / DSM 3639 / JCM 9404 / F1): Smar_1152, Phosphoglycolate phosphatase (A3DNN7; by sequence model)
- Sulfolobus acidocaldarius (strain ATCC 33909 / DSM 639 / JCM 8929 / NBRC 15157 / NCIMB 11770): Saci_1518, Phosphoglycolate phosphatase (Q4J8P4; by sequence model)
- Sulfurisphaera tokodaii (strain DSM 16993 / JCM 10545 / NBRC 100140 / 7) (Sulfolobus tokodaii): STK_21470, Phosphoglycolate phosphatase (Q96YM5; by sequence model)
- Synechococcus elongatus (strain ATCC 33912 / PCC 7942 / FACHB-805) (Anacystis nidulans R2): cbbZ, Phosphoglycolate phosphatase (Q55039)
- Thermococcus kodakarensis (strain ATCC BAA-918 / JCM 12380 / KOD1) (Pyrococcus kodakaraensis (strain KOD1)): TK2301, Phosphoglycolate phosphatase (Q5JDB7; by sequence model)
- Thermococcus sibiricus (strain DSM 12597 / MM 739): TSIB_0439, Phosphoglycolate phosphatase (C6A1L0; by sequence model)
- Thermoplasma acidophilum (strain ATCC 25905 / DSM 1728 / JCM 9062 / NBRC 15155 / AMRC-C165): Ta0175, Phosphoglycolate phosphatase (Q9HLQ2)
- Thermoplasma volcanium (strain ATCC 51530 / DSM 4299 / JCM 9571 / NBRC 15438 / GSS1): TV0283, Phosphoglycolate phosphatase (Q97C22; by sequence model)
- Thiobacillus denitrificans (strain ATCC 25259 / T1): Tbd_2229, Phosphoglycolate phosphatase (Q3SGR5; by sequence model)
- Vibrio cholerae serotype O1 (strain ATCC 39315 / El Tor Inaba N16961): gph, Phosphoglycolate phosphatase (Q9KNV6; by sequence model)
- Vibrio parahaemolyticus serotype O3:K6 (strain RIMD 2210633): gph, Phosphoglycolate phosphatase (Q87L12; by sequence model)
- Vibrio vulnificus (strain CMCP6): gph, Phosphoglycolate phosphatase (Q8DCT7; by sequence model)
- Vibrio vulnificus (strain YJ016): gph, Phosphoglycolate phosphatase (Q7MH14; by sequence model)
- Xanthomonas campestris pv. campestris (strain 8004): XC_1847, Phosphoglycolate phosphatase (Q4UVL3; by sequence model)
- Xanthomonas campestris pv. campestris (strain ATCC 33913 / DSM 3586 / NCPPB 528 / LMG 568 / P 25): gph, Phosphoglycolate phosphatase (Q8P8H3; by sequence model)
- Xylella fastidiosa (strain 9a5c): gph, Phosphoglycolate phosphatase (Q9PAM6; by sequence model)
- Xylella fastidiosa (strain Temecula1 / ATCC 700964): gph, Phosphoglycolate phosphatase (Q87BG6; by sequence model)
- Yersinia pestis: gph, Phosphoglycolate phosphatase (Q8ZJF3; by sequence model)
- Yersinia pseudotuberculosis serotype I (strain IP32953): YPTB3745, Phosphoglycolate phosphatase (Q664M4; by sequence model)

Literature: PMID:38593075, PMID:13129953, PMID:16990279, PMID:204630, PMID:17478634, PMID:27294321, PMID:18931414, PMID:14555659, PMID:30700551
